Pathway figure: Skeletal muscle gene expression in Hereford and Holstein-Friesian vs Limousin visualized on the p38 MAPK signaling
Paper: Identification of Biological Pathways Contributing to Marbling in Skeletal Muscle to Improve Beef Cattle Breeding. Zahra Roudbari, et al. Front Genet. 2019;10:1370. PMC7019052, F3
Text mining of the figure suggests these Homo sapiens genes: RIPK1, SHC1, TRADD, TRAF2, GRB2, RAC1, MAP3K9, MAP2K6, MAPK14, MKNK1, HSPB1, RPS6KA5, MEF2D, STAT1, DDIT3, HMGN1
Text mining of the figure suggests these Mus musculus genes: Fasl, Ripk1, Shc1, Tradd, Traf2, hf, Grb2, Rac1, Map3k9, Map2k6, Mapk14, Mknk1, Apk, Hspb1, Rps6ka5, El1, Mef2d, Stat1, Ddit3, Hmgn1

Caption: Skeletal muscle gene expression in Hereford and Holstein-Friesian vs Limousin visualized on the p38 MAPK signaling. In the p38 MAPK signaling pathway from WikiPathways (WP1037) the changes in gene expression between Hereford and Holstein-Friesian with Limousin in skeletal muscle are visualized. The logFC (Hereford and Holstein-Friesian vs Limousin) is indicated with a color gradient (blue to red over white), i.e., blue represents a negative value (= lower expressed in Hereford and Holstein-Friesian) and red a positive value (= higher expressed in Hereford and Holstein-Friesian). The p-value is colored based on a rule, i.e., p-value < = 0.05 (= significant) is shown in green and p-value > 0.05 in white.
